Text mining of the figure suggests these Homo sapiens genes: FEA, SHE, REL, DOCK2, ELMO1, ITK, RHOD, CRK

Caption: Chemokine signaling pathway showing the annotated and non-annotated proteins. Proteins appearing in our transcriptome are represented in green color and absent proteins in white color.
Paper: Characterization of the rainbow trout spleen transcriptome and identification of immune-related genes. Ali Ali, et al. Front Genet. 2014;5:348. PMC4196580, F9
Pathway figure: Chemokine signaling pathway showing the annotated and non-annotated proteins
